Pathway: Calvin cycle
Organism: Synechococcus sp. (strain JA-2-3B'a(2-13)) (Cyanobacteria bacterium Yellowstone B-Prime)

Class: Carbohydrate biosynthesis

Member: D-fructose 1,6-bisphosphatase class 2/sedoheptulose 1,7-bisphosphatase, gene CYB_2257, UniProt Q2JJG9, EC 3.1.3.11, 3.1.3.37
  beta-D-fructose 1,6-bisphosphate + H2O = beta-D-fructose 6-phosphate + phosphate [RHEA:11064]
  D-sedoheptulose 1,7-bisphosphate + H2O = D-sedoheptulose 7-phosphate + phosphate [RHEA:17461]
  Cofactors: Mn(2+)
  Function: Catalyzes the hydrolysis of fructose 1,6-bisphosphate (Fru 1,6-P2) and sedoheptulose 1,7-bisphosphate (Sed 1,7-P2) to fructose 6-phosphate and sedoheptulose 7-phosphate, respectively.
Member: Fructose-1,6-bisphosphatase class 1, gene fbp (CYB_1986), UniProt Q2JK61, EC 3.1.3.11
  beta-D-fructose 1,6-bisphosphate + H2O = beta-D-fructose 6-phosphate + phosphate [RHEA:11064]
  Cofactors: Mg(2+)
  Location: Cytoplasm
  Evidence for the pathway: by sequence model
